# NCR2
Organism: Homo sapiens
Identifier: O95944
Protein name: Natural cytotoxicity triggering receptor 2

Regulation collected from pathway and interaction resources:
KMT2E (Histone reader KMT2E) activates NCR2 [ICELLNET, IntAct, Lit-BM-17, SIGNOR, connectomeDB2020; PMID 23958951]
PCNA (DNA sliding clamp PCNA) inhibits NCR2 [IntAct, Lit-BM-17, SIGNOR, connectomeDB2020; PMID 22021614]
PRLR (Prolactin receptor) acts on NCR2 [Cellinker; PMID 32589946]
Binding partners, no direction known: TYROBP [HINT, HPRD, KEGG, Wang; PMID 10049942, 14707061]

Intercellular roles and location: adhesion, cell adhesion, cell surface, extracellular, plasma membrane, plasma membrane transmembrane, receptor, transmembrane, transmembrane predicted